Regulatory role of Pin1 in neuronal death
The regulatory role of Pin1 in neuronal death. Shu-Chao Wang, et al. Neural Regen Res. 2023 Jan;18(1):74-80. PMC9241412, F2

The molecular mechanisms underlying Pin1-regulated apoptosis signaling pathways.In AD, reduced levels of Pin1 inhibits GSK-3β enzymatic activity; this could inhibit HIF-1 protein degradation and contribute to the expression of the cis isoform of pT668-APP. Next, the increased production of Aβ accelerates the formation of the cis isoform of pT231-Tau, finally promoting the progression of AD. Furthermore, caspase-3 can be activated by the accumulation of Aβ and promotes the formation of the cis isoform of pT231-Tau. In TBI, increased levels of DAPK1 inhibits Pin1 and then promotes the transformation of cis pT231-Tau as well as TBI. In PD, the overexpression of Pin1 facilitates the formation and stability of α-synuclein aggregation and promotes caspase-3 activation, finally leading to PD. In HD, Htt directly increases the activation of p53 and Pin1. Pin1 also interacts with p53 and triggers dissociation from its inhibitor iASPP. In addition, the overexpression of Pin1 leads to a reduction of Htt accumulation via UPS-mediated degradation. In stroke, increased levels of Pin1 promotes the stability of NICD by inhibiting FBW7-mediated poly-ubiquitination, up-regulates p53 transactivation, and enhances the production of ROS. In SCI, Pin1 promotes the degradation of Daxx and then activates the ASK1/JNK signaling pathway; this could promote Mcl-1 degradation and Bcl-2 inhibition. Pin1 also binds with and mediates a conformational change in pSer65-BIMEL to protect pS65-BIMEL from proteasomal degradation, finally leading to neuronal apoptosis. In epilepsy, the deletion of Pin1 enhanced AMPA and NMDA receptors by phosphorylating CaMKII, finally inducing excitotoxic neuronal death. In age-related neurodegeneration, Pin1 is progressively associated with lipofuscin, thus resulting in the generation of ROS; this process can be deleterious to neurons. AD: Alzheimer’s disease; AMPA: α-amino-3-hydroxy-5-methyl-4-isoxazolepropionic acid; APP: amyloid precursor protein; ASK1: apoptosis signal-regulating kinase 1; Aβ: β-amyloid peptide; BAX: Bcl-2-associated X; Bcl-2: B-cell lymphoma 2; BIMEL: Bcl-2-interacting mediator of cell death, extra long; CaMKII: calmodulin-dependent protein kinase II; cyt C: cytochrome C; DAPK1: death-associated protein kinase 1; Daxx: death domain associated protein; FBW7: F-box and WD repeat domain containing domain protein 7; GSK-3β: glycogen synthase kinase-3β; HD: Huntington’s disease; HIF-1: hypoxia-inducible transcription factor-1; Htt: Huntingtin; iASPP: inhibitor of apoptosis-stimulating protein of p53; JNK: C-Jun N-terminal kinase; Mcl-1: myeloid cell leukemia sequence-1; NICD1: Notch intracellular domain 1; NMDA: N-methyl-D-aspartic acid receptor; PD: Parkinson’s disease; Pin1: prolyl cistrans isomerase NIMA-interacting 1; SCI: spinal cord injury; TBI: traumatic brain injury; UPS: ubiquitin-proteasome system.

Automatic matches of the figure's words to Homo sapiens gene names (unchecked): DAXX, BAX, PIN1
Automatic matches of the figure's words to Mus musculus gene names (unchecked): Daxx, Bax, Pin1, Hif1a
